A lipid-related gene of Danio rerio (LIPID MAPS Proteome Database).

Similarity: Belongs to the short-chain dehydrogenases/reductases (SDR) family.
GO function: oxidoreductase activity (IEA)
Domains: Glucose/ribitol dehydrogenase; HotDog domain; MaoC-like domain; NAD(P)-binding domain; SCP2 sterol-binding domain; Short-chain dehydrogenase/reductase SDR; Short-chain dehydrogenase/reductase, conserved site

The entry described above is hsd17b4, hydroxysteroid (17-beta) dehydrogenase 4 (Danio rerio).